Pathway figure: Cloning and Functional Identification of Phosphoethanolamine Methyltransferase in Soybean (Glycine max)
Paper: Cloning and Functional Identification of Phosphoethanolamine Methyltransferase in Soybean (Glycine max). Xiaomin Ji, et al. Front Plant Sci. 2021;12:612158. PMC8353235, F6

Caption: Functional complementation of GmPEAMTs in Saccharomyces cerevisiae. (A,B) Heterologous complementation of PCho-dependent growth of the S. cerevisiae cho2 opi3 mutant. Yeast mutant strain cho2 opi3 harboring empty vectors (negative controls), Arabidopsis PEAMT1 (positive controls), GmPEAMT1, GmPEAMT2, AtPLMT, GmPEAMT1+AtPLMT, and GmPEAMT2+AtPLMT were grown on agar supplemented with minimal media and 2% (w/v) galactose, and 0-mM ethanolamine (CK) or 1-mM ethanolamine (EA) or 1-mM monomethylethanolamine (MEA) or 1-mM choline (CHO). These transformants were grown at 37°C for 3 days. Different transformants and additives are indicated at the left and the top of the images, respectively (C,D). The currently proposed PC biosynthesis pathway in S. cerevisiae and plants, respectively (; ). The methyltransferases involved in the synthesis of PC in S. cerevisiae, Arabidopsis, and soybeans are shown in blue, green, and red. Ptd-EA, phosphatidylethanolamine; Ptd-MMEA, phosphatidylmonomethylethanolamine; Ptd-DMEA, phosphatidyldimethylethanolamine; PC, phosphatidylcholine; CDP-EA, cytidine diphosphate-ethanolamine; CDP-CHO, cytidine diphosphate-choline; P-EA, ethanolamine-phosphate; P-MMEA, monomethylethanolamine-phosphate; P-DMEA, dimethylethanolamine-phosphate; P-CHO, phosphate-choline; EA, ethanolamine; Cho, choline; PEAMT, phosphoethanolamine methyltransferase; and PLMT, phospholipid methyltransferase.
